MTMR6: innate immunity interactions
Curated in InnateDB. Organism: Homo sapiens.

ZWINT interacts with MTMR6 (physical association). anti tag coimmunoprecipitation, epithelial cell, embryonic kidney cell line, PMID 26186194